Transcription factor: LHX2 (LIM homeobox 2)
Organism: Homo sapiens
Source: CollecTRI
Content: signed transcription factor to target gene interactions collected from curated and text-mined resources

Activated targets (13):
- BTBD3 (BTB domain containing 3): Pavlidis2021; PMID 28122236
- CGA (glycoprotein hormones, alpha polypeptide): GOA, Pavlidis2021, SIGNOR; PMID 18565323, 7513049
- MSX1 (msh homeobox 1): Pavlidis2021; PMID 25460335
- MSX2 (msh homeobox 2): Pavlidis2021; PMID 25460335
- MYF5 (myogenic factor 5): Pavlidis2021; PMID 25460335
- OR10J5 (olfactory receptor family 10 subfamily J member 5): Pavlidis2021; PMID 17350283
- OR52I2 (olfactory receptor family 52 subfamily I member 2): Pavlidis2021; PMID 17350283
- OR6A2 (olfactory receptor family 6 subfamily A member 2): Pavlidis2021; PMID 17350283
- OR8A1 (olfactory receptor family 8 subfamily A member 1): Pavlidis2021; PMID 15173589, 17350283
- PAX6 (paired box 6): GEREDB, Pavlidis2021; PMID 19146846, 24262147
- POU1F1 (POU class 1 homeobox 1): ExTRI, TRRUST; PMID 22535646
- PRL (prolactin): TRRUST; PMID 22535646
- TSHB (thyroid stimulating hormone subunit beta): ExTRI, Pavlidis2021, TRRUST; PMID 17446187, 22535646

Targets with no sign in the literature, counted as activated by default (29):
- ADM (adrenomedullin): ExTRI; PMID 18097042
- BIRC3 (baculoviral IAP repeat containing 3): ExTRI; PMID 23271966
- CDH1 (cadherin 1): ExTRI; PMID 20714342
- CDKN2A (cyclin dependent kinase inhibitor 2A): HTRI; PMID 19340300
- CXCL8 (C-X-C motif chemokine ligand 8): ExTRI; PMID 22031506
- CYP19A1 (cytochrome P450 family 19 subfamily A member 1): ExTRI; PMID 22734700
- FSHB (follicle stimulating hormone subunit beta): ExTRI; PMID 22134063
- GFAP (glial fibrillary acidic protein): ExTRI; PMID 21690374
- GJA1 (gap junction protein alpha 1): ExTRI; PMID 16652385
- HHIP (hedgehog interacting protein): ExTRI; PMID 19815628
- HINT1 (histidine triad nucleotide binding protein 1): ExTRI; PMID 18644867
- HLA-E (major histocompatibility complex, class I, E): ExTRI; PMID 10825588
- ITGAX (integrin subunit alpha X): ExTRI; PMID 8649405
- LHX2 (LIM homeobox 2): ExTRI; PMID 23454273
- LIM2 (lens intrinsic membrane protein 2): ExTRI; PMID 10851259
- LMO3 (LIM domain only 3): ExTRI; PMID 23136391
- PCYT1A (phosphate cytidylyltransferase 1A, choline): ExTRI; PMID 10216289
- PI3 (peptidase inhibitor 3): ExTRI; PMID 9377579
- PLAAT4 (phospholipase A and acyltransferase 4): GEREDB; PMID 20599893
- QRFP (pyroglutamylated RFamide peptide): ExTRI; PMID 9806924
- RBBP7 (RB binding protein 7, chromatin remodeling factor): ExTRI; PMID 11394910
- RLBP1 (retinaldehyde binding protein 1): ExTRI; PMID 24634209
- ROBO3 (roundabout guidance receptor 3): ExTRI; PMID 20599893
- RPE65 (retinoid isomerohydrolase RPE65): ExTRI, NTNU curated; PMID 24634209
- SAP18 (Sin3A associated protein 18): ExTRI; PMID 16429262
- SAP30 (Sin3A associated protein 30): ExTRI; PMID 16429262
- SIX6 (SIX homeobox 6): GEREDB; PMID 19146846
- TFAP2A (transcription factor AP-2 alpha): ExTRI; PMID 8388865
- TP53 (tumor protein p53): ExTRI; PMID 23864708
